Organism: Homo sapiens
Source: CORUM
Cell line: HEK-293 cells
Purification: coimmunoprecipitation
Reference: PMID 11854302

Subunits (2):
- HTR1D (5-hydroxytryptamine receptor 1D): 5-hydroxytryptamine receptor 1D
- HTR1A (5-hydroxytryptamine receptor 1A): 5-hydroxytryptamine receptor 1A

Complex: HTR1A-HTR1D complex
Functions: G protein-coupled receptor signaling pathway; serotonin receptor signaling pathway
